Data on one enzyme class from the literature (BRENDA)

Nakata, D.; Munster, A.K.; Gerardy-Schahn, R.; Aoki, N.; Matsuda, T.; Kitajima, K. Molecular cloning of a unique CMP-sialic acid synthetase that effectively utilizes both deaminoneuraminic acid (KDN) and N-acetylneuraminic acid (Neu5Ac) as substrates (2001), Glycobiology, 11, 685-692.
Organisms: Mus musculus, Oncorhynchus mykiss
Substrates and products: CTP + 3-deoxy-D-glycero-D-galacto-nononate -> diphosphate + CMP-3-deoxy-D-glycero-D-galacto-nononate [Oncorhynchus mykiss, Mus musculus]; CTP + N-acetylneuraminic acid -> diphosphate + CMP-N-acetylneuraminic acid [Oncorhynchus mykiss, Mus musculus]
KM: 0.26 mM for N-acetylneuraminic acid (pH 9.0, 25°C) [Mus musculus]; 0.56 mM for 3-deoxy-D-glycero-D-galacto-nononate (pH 9.0, 25°C) [Mus musculus]; 2.8 mM for N-acetylneuraminic acid (pH 9.0, 25°C) [Oncorhynchus mykiss]; 3 mM for 3-deoxy-D-glycero-D-galacto-nononate (pH 9.0, 25°C) [Oncorhynchus mykiss]
Molecular weight: 66000 Da (SDS-PAGE, recombinant thioredoxin fusion protein) [Mus musculus]; 69000 Da (SDS-PAGE, recombinant thioredoxin fusion protein) [Oncorhynchus mykiss]
Cloning: expression in Escherichia coli [Oncorhynchus mykiss, Mus musculus]

Tiralongo, J.; Fujita, A.; Sato, C.; Kitajima, K.; Lehmann, F.; Oschlies, M.; Gerardy-Schahn, R.; Muenster-Kuehnel, A.K. The rainbow trout CMP-sialic acid synthetase utilises a nuclear localization signal different from that identified in the mouse enzyme (2007), Glycobiology, 17, 945-954.
Organisms: Oncorhynchus mykiss
Localisation: nucleus (the crucial nuclear localization signal in the fish enzyme is bipartite and the functionality depends on a free N-terminus. Nuclear transport and enzymatic activity are independent functions. The sequence K5K6R7 is sufficient to direct GFP to the nucleus, and is necessary for the nuclear import of the CMP-Sia-synthetase in fish cells)
Variants: construction of mutants lacking individual basic amino acids in the N-terminus, disruption of putative nuclear localization signal

Wang, L.; Lu, Z.; Allen, K.; Mariano, P.; Dunaway-Mariano, D. Human symbiont Bacteroides thetaiotaomicron synthesizes 2-keto-3-deoxy-D-glycero-D-galacto-nononic acid (KDN) (2008), Chem. Biol., 15, 893-897.
Organisms: Bacteroides thetaiotaomicron, Bacteroides thetaiotaomicron DSM 2079
Substrates and products: CTP + 3-deoxy-D-glycero-D-galacto-nononate -> diphosphate + CMP-3-deoxy-D-glycero-D-galacto-nononate [Bacteroides thetaiotaomicron, Bacteroides thetaiotaomicron DSM 2079]
KM: 0.51 mM for CTP (pH 7.5, 25°C) [Bacteroides thetaiotaomicron]; 1.04 mM for 3-deoxy-D-glycero-D-galacto-nononate (pH 7.5, 25°C) [Bacteroides thetaiotaomicron]
kcat: 1.02 s-1 for CTP (pH 7.5, 25°C) [Bacteroides thetaiotaomicron]
Function: physiological function (enzyme is part of a biosynthetic pathway that forms and cytidylates 2-keto-3-deoxy-D-glycero-D-galacto-nononic acid, most likely for inclusion in the capsular polysaccharides encoded by Bacteroides thetaiotaomicron CP locus 7) [Bacteroides thetaiotaomicron]

Terada, T.; Kitajima, K.; Inoue, S.; Koppert, K.; Brossmer, R.; Inoue, Y. Substrate specificity of rainbow trout testis CMP-3-deoxy-D-glycero-D-galacto-nonulosonic acid (CMP-Kdn) synthetase. Kinetic studies of the reaction of natural and synthetic analogues of nonulosonic acid catalyzed by CMP-Kdn synthetase (1996), Eur. J. Biochem., 236, 852-855.
Organisms: Oncorhynchus mykiss
Substrates and products: CTP + 3,5-dideoxy-5-fluoro-D-glycero-D-galacto-nonulosonic acid -> diphosphate + CMP-3,5-dideoxy-5-fluoro-D-glycero-D-galacto-nononate (product: 12% conversion within 3 h); CTP + 3-deoxy-D-glycero-D-galacto-nononate -> diphosphate + CMP-3-deoxy-D-glycero-D-galacto-nononate (product: 17% conversion within 3 h); CTP + 5-bromo-3,5-dideoxy-D-glycero-D-galacto-nonulosonic acid -> diphosphate + CMP-5-bromo-3,5-dideoxy-D-glycero-D-galacto-nononate (product: 29% conversion within 3 h); CTP + 5-chloro-3,5-dideoxy-D-glycero-D-galacto-nonulosonic acid -> diphosphate + CMP-5-chloro-3,5-dideoxy-D-glycero-D-galacto-nononate (product: 25% conversion within 3 h); CTP + 5-N-fluoroacetylneuraminic acid -> diphosphate + CMP-5-N-fluoroacetylneuraminic acid (product: 21% conversion within 3 h); CTP + N-acetylneuraminic acid -> diphosphate + CMP-N-acetylneuraminic acid (product: 29% conversion within 3 h)
KM: 0.4 mM for 5-bromo-3,5-dideoxy-D-glycero-D-galacto-nonulosonic acid (pH 9.0, 25°C); 0.53 mM for 5-chloro-3,5-dideoxy-D-glycero-D-galacto-nonulosonic acid (pH 9.0, 25°C); 3.3 mM for 3-deoxy-D-glycero-D-galacto-nononate (pH 9.0, 25°C); 6.7 mM for 3,5-dideoxy-5-fluoro-D-glycero-D-galacto-nonulosonic acid (pH 9.0, 25°C); 7.6 mM for N-acetylneuraminic acid (pH 9.0, 25°C)

Terada, T.; Kitazume, S.; Kitajima, K.; Inoue, S.; Ito, F.; Troy, F.; Inoue, Y. Synthesis of CMP-deaminoneuraminic acid (CMP-KDN) using the CTP:CMP-3-deoxynonulosonate cytidylyltransferase from rainbow trout testis: Identification and characterization of a CMP-KDN synthetase (1993), J. Biol. Chem., 268, 2640-2648.
Organisms: Oncorhynchus mykiss
Natural substrates and products: CTP + 3-deoxy-D-glycero-D-galacto-nononate -> diphosphate + CMP-3-deoxy-D-glycero-D-galacto-nononate (preferred substrate); CTP + N-acetylneuraminic acid -> diphosphate + CMP-N-acetylneuraminic acid; CTP + N-glycolylneuraminic acid -> diphosphate + CMP-N-glycolylneuraminic acid
Metals and ions: Mg2+ (or Mn 2+, required. 25 mg2+ stimulates reaction with 3-deoxy-D-glycero-D-galacto-nononate more than 10fold)
KM: 1.7 mM for CTP (cosubstrate N-glycolylneuraminic acid, pH 9, 25°C); 2.6 mM for CTP (cosubstrate 3-deoxy-D-glycero-D-galacto-nononate, pH 9, 25°C); 2.7 mM for CTP (cosubstrate N-acetylneuraminic acid, pH 9, 25°C)
Source tissue: sperm (expression of CMP-KDN synthetase is temporally correlated with development and parallels the developmental expression of (KDN)GM3 in sperm); testis
Molecular weight: 260000 Da (gel filtration)
pH optimum: 9-10
Temperature optimum: 25 °C

Wagstaff, B.A.; Rejzek, M.; Field, R.A. Identification of a Kdn biosynthesis pathway in the haptophyte Prymnesium parvum suggests widespread sialic acid biosynthesis among microalgae (2018), J. Biol. Chem., 293, 16277-16290 .
Organisms: Prymnesium parvum, Prymnesium parvum Texoma1
Natural substrates and products: CTP + 3-deoxy-D-glycero-D-galacto-nononate -> diphosphate + CMP-3-deoxy-D-glycero-D-galacto-nononate [Prymnesium parvum, Prymnesium parvum Texoma1]
Substrates and products: CTP + 3-deoxy-D-glycero-D-galacto-nononate -> diphosphate + CMP-3-deoxy-D-glycero-D-galacto-nononate (deaminoneuraminic acid) [Prymnesium parvum, Prymnesium parvum Texoma1]; no activity with neuraminic acid (Neu5Ac) [Prymnesium parvum, Prymnesium parvum Texoma1]
Metals and ions: Mg2+ (required) [Prymnesium parvum]
Function: evolution (phylogenetic analysis of CMP-Kdn synthetases and of CMP-sugar synthetases across the algal groups, distribution of sialic acid and Kdo biosynthesis pathways in algae, overview) [Prymnesium parvum]; metabolism (enzyme CMP-Kdn synthetase is involved in the Kdn biosynthesis pathway in the haptophyte Prymnesium parvum suggesting widespread sialic acid biosynthesis among microalgae. The CMP-Kdn synthetase is last enzyme in the pathway activating Kdn) [Prymnesium parvum]; physiological function (the enzyme catalyzes the de novo biosynthesis of the deaminated sialic acid, 3-deoxy-D-glycero-D-galacto-2-nonulosonic acid (Kdn), in the toxin-producing microalga Prymnesium parvum. This acidic sugarmay play a role in host-pathogen interactions involving microalgae) [Prymnesium parvum]
Variants: construction of truncated CMP-Kdn synthetase (amino acids 1-233), enzyme lacking the C-terminal transmembrane domain can be expressed in Escherichia coli as soluble enzyme [Prymnesium parvum]
pH optimum: 9 (assay at) [Prymnesium parvum]
Temperature optimum: 25 °C (assay at) [Prymnesium parvum]
Cloning: phylogenetic analysis, recombinant expression of the enzyme lacking the C-terminal transmembrane domain (truncated CMP-Kdn synthetase (amino acids 1-233)) in Escherichia coli strain BL21 [Prymnesium parvum]

Enzyme: EC 2.7.7.92: 3-deoxy-D-glycero-D-galacto-nonulopyranosonate cytidylyltransferase.
MetaCyc pathways: CMP-2-keto-3-deoxy-D-glycero-D-galacto-nononate biosynthesis; CMP-N-acetylneuraminate biosynthesis I (eukaryotes); CMP-N-acetylneuraminate biosynthesis II (bacteria)
BRENDA pathways: metabolism of amino sugars and derivatives
KEGG pathways: Amino sugar and nucleotide sugar metabolism
Nakata 2001, Protein: Cmas (Q99KK2) (cf. EC 2.7.7.43) [Mus musculus]; cmas (Q90WG6) (cf. EC 2.7.7.43) [Oncorhynchus mykiss]
Tiralongo 2007, Protein: cmas (Q90WG6) (cf. EC 2.7.7.43)
Tiralongo 2007, Names used: CMP-Sia synthetase
Wang 2008, Protein: BT_1715 (Q8A710) [Bacteroides thetaiotaomicron, Bacteroides thetaiotaomicron DSM 2079]
Wang 2008, Names used: BT_1715 [Bacteroides thetaiotaomicron]
Terada 1996, Names used: CMP-nonulosonate synthetase
Terada 1993, Protein: cmas (Q90WG6) (cf. EC 2.7.7.43)
Terada 1993, Names used: CMP-KDN synthetase
Wagstaff 2018, Names used: CAMPEP_0191219004 (locus name) [Prymnesium parvum]; CMP-KDN synthetase [Prymnesium parvum]